Aspirin
organism not stated, Comparative Toxicogenomics Database, MeSH D001241

Aspirin results in decreased activity of protein:
- PTGS1, PTGS2 (PMID 11376495)
- AGT (PMID 12704649)
- IKBKB (PMID 10480951)
- PLAT (PMID 10439430)

Aspirin results in increased expression of protein:
- IL1B, TNF (PMID 12774247)
- PTGS2 (PMID 19706045)

Aspirin results in decreased susceptibility to protein modified form:
- AGT (PMID 22306536)

Aspirin results in increased activity of protein:
- CASP3 (PMID 19706045)

Aspirin results in decreased activity of:
- PTGS1 (PMID 20608787)

Interactions in context:
- Aspirin inhibits the reaction [AGT protein alternative form results in increased expression of NCF1 protein] (PMID 15851630)
- Aspirin inhibits the reaction [AGT protein modified form results in increased abundance of Calcium] (PMID 22306536)
- Aspirin inhibits the reaction [AGT protein modified form results in increased abundance of Reactive Oxygen Species] (PMID 22306536)
- Aspirin inhibits the reaction [AGT protein modified form results in increased expression of AGTR1A mRNA] (PMID 22306536)
- Aspirin inhibits the reaction [AGT protein modified form results in increased expression of CCL2 mRNA] (PMID 22306536)
- Aspirin inhibits the reaction [AGT protein modified form results in increased expression of COL1A1 mRNA] (PMID 22306536)
- Aspirin inhibits the reaction [AGT protein modified form results in increased expression of COL4A2 mRNA] (PMID 22306536)
- Aspirin inhibits the reaction [AGT protein modified form results in increased expression of CYBA mRNA] (PMID 22306536)
- Aspirin inhibits the reaction [AGT protein modified form results in increased expression of CYBB mRNA] (PMID 22306536)
- Aspirin inhibits the reaction [AGT protein modified form results in increased expression of MMP14 mRNA] (PMID 22306536)
- Aspirin inhibits the reaction [AGT protein modified form results in increased expression of MMP2 mRNA] (PMID 22306536)
- Aspirin inhibits the reaction [AGT protein modified form results in increased expression of NCF1 mRNA] (PMID 22306536)
- Aspirin inhibits the reaction [AGT protein modified form results in increased expression of NCF2 mRNA] (PMID 22306536)
- Aspirin inhibits the reaction [AGT protein modified form results in increased expression of NOX4 protein] (PMID 22306536)
- Aspirin inhibits the reaction [AGT protein modified form results in increased expression of PTGS2 protein] (PMID 15851630)
- Aspirin inhibits the reaction [AGT protein modified form results in increased expression of VCAM1 mRNA] (PMID 22306536)
- Aspirin inhibits the reaction [AGT protein modified form results in increased phosphorylation of RELA protein] (PMID 22306536)
- Lithium Chloride inhibits the reaction [Aspirin results in increased activity of CASP3 protein] (PMID 19706045)
- SB 216763 inhibits the reaction [Aspirin results in increased activity of CASP3 protein] (PMID 19706045)
- Aspirin binds to and results in decreased activity of IKBKB protein (PMID 15861417)
- Aspirin inhibits the reaction [Adenosine Triphosphate binds to IKBKB protein] (PMID 15861417)
- Aspirin inhibits the reaction [TNF protein results in decreased expression of NFKBIA protein] (PMID 10480951)
- Aspirin affects the reaction [[PTGS1 protein results in increased metabolism of Arachidonic Acid] which results in increased chemical synthesis of Prostaglandin H2] (PMID 12545150)
- Aspirin inhibits the reaction [[PTGS1 protein SNP results in increased metabolism of Arachidonic Acid] which results in increased chemical synthesis of Prostaglandin H2] (PMID 12545150)
- Aspirin results in increased acetylation of and results in decreased activity of PTGS1 protein (PMID 16936242)
- Aspirin results in increased acetylation of and results in decreased activity of PTGS2 protein (PMID 16936242)
- Lithium Chloride promotes the reaction [Aspirin results in increased expression of PTGS2 protein] (PMID 19706045)
- SB 216763 promotes the reaction [Aspirin results in increased expression of PTGS2 protein] (PMID 19706045)
- Aspirin inhibits the reaction [SNCA protein binds to SNCA protein] (PMID 18164319)
- Aspirin inhibits the reaction [XDH protein results in increased abundance of Reactive Oxygen Species] (PMID 3840323)

Effects on cell and tissue processes:
- Aspirin results in increased apoptotic process, in Mesenchymal Stem Cells (PMID 19706045)
- Lithium Chloride inhibits the reaction [Aspirin results in increased apoptotic process], in Mesenchymal Stem Cells (PMID 19706045)
- N-(2-cyclohexyloxy-4-nitrophenyl)methanesulfonamide inhibits the reaction [Aspirin results in increased apoptotic process], in Mesenchymal Stem Cells (PMID 19706045)
- SB 216763 inhibits the reaction [Aspirin results in increased apoptotic process], in Mesenchymal Stem Cells (PMID 19706045)
- Aspirin inhibits the reaction [Glucose results in increased cell population proliferation], in Mesangial Cells, Cells, Cultured (PMID 15213311)
- Aspirin results in decreased cell population proliferation, in Mesenchymal Stem Cells (PMID 19706045)
- Aspirin inhibits the reaction [[Hydrogen Peroxide co-treated with Copper] results in increased DNA catabolic process] (PMID 12054526)
- Aspirin inhibits the reaction [[hydroquinone co-treated with Copper] results in increased DNA catabolic process] (PMID 12054526)
- Aspirin inhibits the reaction [Silicon Dioxide results in increased DNA catabolic process] (PMID 10544957)
- [triphenylphosphinesilver binds to Aspirin] which results in decreased fatty acid oxidation (PMID 22552402)
- [[triphenylphosphinesilver binds to Aspirin] which results in decreased fatty acid oxidation] which results in decreased oxidation of Linoleic Acid (PMID 22552402)
- Aspirin results in decreased glycosylation (PMID 3924673)
- Aspirin inhibits the reaction [Silicon Dioxide results in increased membrane lipid catabolic process] (PMID 10544957)
- Aspirin inhibits the reaction [linsidomine results in increased nucleic acid phosphodiester bond hydrolysis] (PMID 19785994)
- Aspirin inhibits the reaction [Peroxynitrous Acid results in increased nucleic acid phosphodiester bond hydrolysis] (PMID 19785994)
- Aspirin inhibits the reaction [AGT protein alternative form results in increased regulation of blood pressure], in Blood Vessels (PMID 15851630)
- Aspirin inhibits the reaction [AGT protein alternative form results in increased response to oxidative stress], in Heart (PMID 15851630)
- Aspirin results in decreased vasodilation, in Cardiovascular System (PMID 12793996)
